9-methylanthracene
Danio rerio, Comparative Toxicogenomics Database, MeSH C046962

9-methylanthracene results in increased expression of protein:
- cyp1a (PMID 29094189)

Effects on cell and tissue processes:
- [9-methylanthracene affects larval behavior] which affects chemosensory behavior (PMID 29094189)
- 9-methylanthracene affects larval behavior (PMID 29094189)
- [9-methylanthracene affects larval behavior] which affects optomotor response (PMID 29094189)
